MNXR154713: Transport of ArgArgMet, Extracellular

Reaction: PMF (MNXM01) [side 1] + Arginyl-Arginyl-Metheonine (MNXM744622) [side 1] = PMF (MNXM01) [side 2] + Arginyl-Arginyl-Metheonine (MNXM744622) [side 2]
Mass and charge balanced. Transport between compartments.
Compounds:
- PMF (MNXM01; mnx:PMF), H, charge 1, SMILES [H+]
- Arginyl-Arginyl-Metheonine (MNXM744622; biggM:argargmet), C17H37N9O4S, charge 2, SMILES CSCC[C@@H](NC(=O)[C@H](CCCNC(N)=[NH2+])NC(=O)[C@H](N)CCCNC(N)=[NH2+])C(=O)O

The same reaction in each source database:
- BiGG ARGARGMETt (Transport of ArgArgMet, Extracellular): H+ [cytosol] + Arginyl-Arginyl-Metheonine [cytosol] = H+ [extracellular] + Arginyl-Arginyl-Metheonine [extracellular]
